Pathway figure: Updated mechanisms of MASLD pathogenesis
Paper: Updated mechanisms of MASLD pathogenesis. Yuxuan Li, et al. Lipids Health Dis. 2024;23:117. PMC11034170, F3
Candidate Homo sapiens genes, from OCR of the figure and alias matching: SLC3A2, STEAP3, AMT, GPX4, NDUFA13

Caption: The regulatory mechanisms of ferroptosis in MASLD and its effects on the progression of MASLD. Cystine enters the cell via SLC7A11 and SLC3A2 embedded in the surface of the cell membrane and is then oxidized to cysteine, which is catalytically synthesized into GSH.GPX4 utilizes the ability of GSH to convert lipid peroxidation of L-OOH to L-OH, losing its peroxidative activity and thus protecting against the induction of ferroptosis. Nrf2 inhibits ferroptosis by regulating GPX4 and iron metabolism. PUFA binds to phosphatidylethanolamine(PE) to form polyunsaturated fatty acids phospholipids, the latter of which are susceptible to lipoxygenase(LOX)-mediated free radical-induced oxidation that induces ferroptosis. Fe3 + is uptaken by TFR1, reduced to Fe2 + by STEAP3, and later transported into the cytoplasmic unstable iron pool (LIP), a regulator of iron metabolism, and two proteins in the family of zinc-iron-modulated proteins (ZIP8/14), however, in the presence of excess Fe2+, can induce cellular ferroptosis by increasing reactive oxygen species generation and promoting lipid peroxidation formation via the fenton pathway. GSH, glutathione; GPX4, glutathione peroxidase 4; Nrf2, nuclear erythroid-related factor 2; PUMA, P53-up-regulated modulator of apoptosis; TFR1, transferrin receptor 1 P53-up-regulated modulator of apoptosis; TFR1, transferrin receptor 1
